NOX3 (Homo sapiens): relations recorded in PathBank
These relations were computed from reaction records, so a cited paper may support only one of the underlying steps.

NOX3 catalyses a step that follows the step catalysed by AOC1; AOX1; IL4I1; MAOA; PNPO; SLC5A5.